Monoglucosyl-1,2 distearoylglycerol (cpd15739) in ModelSEED biochemistry

formula C45H86O10, charge 0, mass 786.0

Formed in:
- UDP-glucose + 1,2-Diacyl-sn-glycerol dioctadecanoyl <=> UDP + H+ + Monoglucosyl-1,2 distearoylglycerol (rxn10282)
Consumed in:
- 0.01816 phosphatidylethanolamine ditetradecanoyl + 0.07327 phosphatidylethanolamine dihexadecanoyl + 0.02483 phosphatidylethanolamine dioctadecanoyl + 0.005699 Phosphatidylglycerol ditetradecanoyl + 0.02308 Phosphatidylglycerol dihexadecanoyl + 0.007846 Phosphatidylglycerol dioctadecanoyl + 0.05369 Diisoheptadecanoylphosphatidylethanolamine + 0.1262 Dianteisoheptadecanoylphosphatidylethanolamine + 0.008684 Diisotetradecanoylphosphatidylethanolamine + 0.1459 Diisopentadecanoylphosphatidylethanolamine + 0.2473 Dianteisopentadecanoylphosphatidylethanolamine + 0.0341 Diisohexadecanoylphosphatidylethanolamine + 0.008709 Triglucosyl-1,2 dipalmitoylglycerol + 0.002095 Triglucosyl-1,2 dimyristoylglycerol + 0.003029 Triglucosyl-1,2 distearoylglycerol + 0.006468 Triglucosyl-1,2 diisoheptadecanoylglycerol + 0.0152 Triglucosyl-1,2 dianteisoheptadecanoylglycerol + 0.001002 Triglucosyl-1,2 diisotetradecanoylglycerol + 0.0171 Triglucosyl-1,2 diisopentadecanoylglycerol + 0.02897 Triglucosyl-1,2 dianteisopentadecanoylglycerol + 0.004053 Triglucosyl-1,2 diisohexadecanoylglycerol + 0.01694 Diisoheptadecanoylphosphatidylglycerol + 0.03982 Dianteisoheptadecanoylphosphatidylglycerol + 0.002726 Diisotetradecanoylphosphatidylglycerol + 0.04589 Diisopentadecanoylphosphatidylglycerol + 0.07776 Dianteisopentadecanoylphosphatidylglycerol + 0.01074 Diisohexadecanoylphosphatidylglycerol + 0.01447 Diglucosyl-1,2 dipalmitoylglycerol + 0.003517 Diglucosyl-1,2 dimyristoylglycerol + 0.004989 Diglucosyl-1,2 distearoylglycerol + 0.0107 Diglucosyl-1,2 diisoheptadecanoylglycerol + 0.02515 Diglucosyl-1,2 dianteisoheptadecanoylglycerol + 0.001682 Diglucosyl-1,2 diisotetradecanoylglycerol + 0.02855 Diglucosyl-1,2 diisopentadecanoylglycerol + 0.04838 Diglucosyl-1,2 dianteisopentadecanoylglycerol + 0.006735 Diglucosyl-1,2 diisohexadecanoylglycerol + 0.01119 Monoglucosyl-1,2 dipalmitoylglycerol + 0.00276 Monoglucosyl-1,2 dimyristoylglycerol + 0.003807 Monoglucosyl-1,2 distearoylglycerol + 0.008216 Monoglucosyl-1,2 diisoheptadecanoylglycerol + 0.01931 Monoglucosyl-1,2 dianteisoheptadecanoylglycerol + 0.00132 Monoglucosyl-1,2 diisotetradecanoylglycerol + 0.02224 Monoglucosyl-1,2 diisopentadecanoylglycerol + 0.03768 Monoglucosyl-1,2 dianteisopentadecanoylglycerol + 0.005208 Monoglucosyl-1,2 diisohexadecanoylglycerol + 0.002845 Palmitoyllysylphophatidylglycerol + 0.0006934 Myristoyllysylphophatidylglycerol + 0.0009777 Stearoyllysylphophatidylglycerol + 0.0021 Isoheptadecanoyllysylphophatidylglycerol + 0.004935 Anteisoheptadecanoyllysylphophatidylglycerol + 0.0003316 Isotetradecanoyllysylphophatidylglycerol + 0.005621 Isopentadecanoyllysylphophatidylglycerol + 0.009523 Anteisopentadecanoyllysylphophatidylglycerol + 0.001324 Isohexadecanoyllysylphophatidylglycerol + 0.0005977 Palmitoylcardiolipin (B. subtilis) + 0.0001484 Myristoylcardiolipin (B. subtilis) + 0.0002022 Stearoylcardiolipin (B. subtilis) + 0.0004375 Isoheptadecanoylcardiolipin (B. subtilis) + 0.001028 Anteisoheptadecanoylcardiolipin (B. subtilis) + 0.001192 Isopentadecanoylcardiolipin (B. subtilis) + 0.002019 Anteisopentadecanoylcardiolipin (B. subtilis) + 0.0002781 Isohexadecanoylcardiolipin (B. subtilis) <=> Lipid composition of B. subtilis (rxn10201)
- UDP-glucose + Monoglucosyl-1,2 distearoylglycerol <=> UDP + H+ + Diglucosyl-1,2 distearoylglycerol (rxn10273)
- 0.0115188 Phosphatidylglycerol ditetradecanoyl + 0.0466491 Phosphatidylglycerol dihexadecanoyl + 0.0158583 Phosphatidylglycerol dioctadecanoyl + 0.0176025 Triglucosyl-1,2 dipalmitoylglycerol + 0.00423439 Triglucosyl-1,2 dimyristoylglycerol + 0.00612218 Triglucosyl-1,2 distearoylglycerol + 0.0130731 Triglucosyl-1,2 diisoheptadecanoylglycerol + 0.0307221 Triglucosyl-1,2 dianteisoheptadecanoylglycerol + 0.00202523 Triglucosyl-1,2 diisotetradecanoylglycerol + 0.0345623 Triglucosyl-1,2 diisopentadecanoylglycerol + 0.0585539 Triglucosyl-1,2 dianteisopentadecanoylglycerol + 0.00819188 Triglucosyl-1,2 diisohexadecanoylglycerol + 0.0342389 Diisoheptadecanoylphosphatidylglycerol + 0.0804838 Dianteisoheptadecanoylphosphatidylglycerol + 0.00550976 Diisotetradecanoylphosphatidylglycerol + 0.0927524 Diisopentadecanoylphosphatidylglycerol + 0.157168 Dianteisopentadecanoylphosphatidylglycerol + 0.0217076 Diisohexadecanoylphosphatidylglycerol + 0.0292466 Diglucosyl-1,2 dipalmitoylglycerol + 0.00710852 Diglucosyl-1,2 dimyristoylglycerol + 0.0100837 Diglucosyl-1,2 distearoylglycerol + 0.0216267 Diglucosyl-1,2 diisoheptadecanoylglycerol + 0.0508329 Diglucosyl-1,2 dianteisoheptadecanoylglycerol + 0.00339964 Diglucosyl-1,2 diisotetradecanoylglycerol + 0.057705 Diglucosyl-1,2 diisopentadecanoylglycerol + 0.0977851 Diglucosyl-1,2 dianteisopentadecanoylglycerol + 0.0136127 Diglucosyl-1,2 diisohexadecanoylglycerol + 0.0226171 Monoglucosyl-1,2 dipalmitoylglycerol + 0.00557848 Monoglucosyl-1,2 dimyristoylglycerol + 0.00769467 Monoglucosyl-1,2 distearoylglycerol + 0.0166061 Monoglucosyl-1,2 diisoheptadecanoylglycerol + 0.0390292 Monoglucosyl-1,2 dianteisoheptadecanoylglycerol + 0.00266797 Monoglucosyl-1,2 diisotetradecanoylglycerol + 0.0449513 Monoglucosyl-1,2 diisopentadecanoylglycerol + 0.0761584 Monoglucosyl-1,2 dianteisopentadecanoylglycerol + 0.0105264 Monoglucosyl-1,2 diisohexadecanoylglycerol + 0.00575028 Palmitoyllysylphophatidylglycerol + 0.00140149 Myristoyllysylphophatidylglycerol + 0.00197612 Stearoyllysylphophatidylglycerol + 0.0042445 Isoheptadecanoyllysylphophatidylglycerol + 0.00997457 Anteisoheptadecanoyllysylphophatidylglycerol + 0.000670226 Isotetradecanoyllysylphophatidylglycerol + 0.0113611 Isopentadecanoyllysylphophatidylglycerol + 0.0192478 Anteisopentadecanoyllysylphophatidylglycerol + 0.00267606 Isohexadecanoyllysylphophatidylglycerol + 0.00120806 Palmitoylcardiolipin (B. subtilis) + 0.000299945 Myristoylcardiolipin (B. subtilis) + 0.000408685 Stearoylcardiolipin (B. subtilis) + 0.00088427 Isoheptadecanoylcardiolipin (B. subtilis) + 0.00207778 Anteisoheptadecanoylcardiolipin (B. subtilis) + 0.00240926 Isopentadecanoylcardiolipin (B. subtilis) + 0.00408078 Anteisopentadecanoylcardiolipin (B. subtilis) + 0.000562093 Isohexadecanoylcardiolipin (B. subtilis) <=> Lipid composition of B. subtilis (rxn13568)